Gap junction
Organism: Homo sapiens
Source: UniProt keyword, keyword

Members (24):
- CCN3, GJA1, GJA10, GJA3, GJA4, GJA5, GJA8, GJA9, GJB1, GJB2, GJB3, GJB4, GJB5, GJB6, GJB7, GJC1, GJC2, GJC3, GJD2, GJD3, GJD4, PANX3, SPECC1L, TJP1